CIN‐induced acute and chronic STING stimulation dynamically regulate tumor progression
Breaking barriers: The cGAS‐STING pathway as a novel frontier in cancer immunotherapy. Yuheng Yan, et al. Cancer Commun (Lond). 2025 Nov;45(11). PMC12629869, F8

CIN‐induced acute and chronic STING stimulation dynamically regulate tumor progression. (A) Acute drug‐induced CIN promotes the antitumor activity of APCs, T cells, and NK cells through STING‐induced IRF3 and NF‐κB transcription via TBK1 and IKKε recruitment, thus promoting the expression of IFNs and ISGs; (B) However, cancer‐inherited chronic CIN triggers downstream rewiring of STING and upregulation of immunosuppressive factors. Non‐canonical NF‐κB signaling promotes cancer cell survival through IL‐6/STAT3 signaling and facilitates metastasis. Chronic CIN also triggers ER stress response (including PERK, IRE1, and ATF6 signaling pathway), promoting metastasis and leading to an immunosuppressive TME (enriched with M2‐like macrophages, dysfunctional CD8+ T cells, and MDSCs), which is also induced by the upregulation of immunosuppressive PD‐L1, IDO, and adenosine by chronic IFN response. APCs, antigen‐presenting cells; ATF6, activating transcription factor 6; CIN, chromosomal instability; ER, endoplasmic reticulum; IDO, indoleamine 2,3’‐dioxygenase; IFNs, interferons; IKKε, IkappaB kinase epsilon; IL‐6, interleukin‐6; IRE1, inositol‐requiring enzyme 1; IRF3, IFN regulatory factor 3; ISGs, interferon‐stimulated genes; MDSCs, myeloid‐derived suppressor cells; NF‐κB, nuclear transcription factor‐kappa B; NK cells, natural killer cells; PD‐L1, programmed death‐ligand 1; PERK, protein kinase RNA‐like endoplasmic reticulum kinase; STAT3, signal transducer and activator of transcription 3; STING, stimulator of interferon gene; TBK1, TANK‐binding kinase 1

Automatic matches of the figure's words to Homo sapiens gene names (unchecked): TBK1, IRF3, ATF6, STAT3, APCS
